OR9I1 (olfactory receptor, family 9, subfamily I, member 1)
Signalling relations curated in SPIKE. Organism: Homo sapiens.

- Member of: Olfactory receptors-F9 (family)